MNXR112659: dienelactone hydrolase

Reaction: 2-Chloro-5-methyl-cis-dienelactone + H2O = 2-Chloro-5-methylmaleylacetate
Mass and charge balanced.
EC numbers: 3.1.1; 3.1.1.45 (carboxymethylenebutenolidase)

The same reaction in each source database:
- KEGG R09222 (dienelactone hydrolase): 2-Chloro-5-methyl-cis-dienelactone + H2O <=> 2-Chloro-5-methylmaleylacetate
- MetaCyc RXN-10106: 2-chloro-5-methyl-dienelactone + H2O => 2-chloro-5-methyl-maleylacetate + H+
- ModelSEED rxn16084 (dienelactone hydrolase; R09222): H2O + 2-Chloro-5-methyl-cis-dienelactone = H+ + 2-Chloro-5-methylmaleylacetate
